Reaction: Hydroxylated dodecanoate (MNXM167960) + NADP(+) (MNXM5) + H2O (WATER) = dodecanoate (MNXM402) + O2 (MNXM735438) + NADPH (MNXM738702)
Not balanced or not checked.
Compounds:
- Hydroxylated dodecanoate (MNXM167960; sabiorkM:26101)
- NADP(+) (MNXM5; chebi:58349), C21H25N7O17P3, charge -3, SMILES NC(=O)C1=CC=C[N+]([C@@H]2O[C@H](COP(=O)([O-])OP(=O)([O-])OC[C@H]3O[C@@H](N4C=NC5=C4N=CN=C5N)[C@H](OP(=O)([O-])[O-])[C@@H]3O)[C@@H](O)[C@H]2O)=C1
- H2O (WATER; mnx:WATER), H2O, charge 0, SMILES [H]O[H]
- dodecanoate (MNXM402; chebi:18262), C12H23O2, charge -1, SMILES CCCCCCCCCCCC(=O)[O-]
- O2 (MNXM735438; chebi:15379), O2, charge 0, SMILES O=O
- NADPH (MNXM738702; chebi:57783), C21H26N7O17P3, charge -4, SMILES NC(=O)C1=CN([C@@H]2O[C@H](COP(=O)([O-])OP(=O)([O-])OC[C@H]3O[C@@H](N4C=NC5=C4N=CN=C5N)[C@H](OP(=O)([O-])[O-])[C@@H]3O)[C@@H](O)[C@H]2O)C=CC1

The same reaction in each source database:
- SABIO-RK: H+ + NADPH + O2 + Dodecanoate = H2O + NADP+ + Hydroxylated dodecanoate

Names: unspecific monooxygenase
EC numbers: 1.14.14.1 (unspecific monooxygenase)
Source identifiers: SABIO-RK 10944
MetaNetX MNXR130172
